MNXR180275: 2-aminoadipate aminotransferase

Reaction: 2-oxoglutarate + alpha-aminoadipate = 2-oxoadipate + L-glutamate
Not balanced or not checked.
EC numbers: 2.6.1.39 (2-aminoadipate transaminase)

The same reaction in each source database:
- ModelSEED rxn33144 (2-aminoadipate aminotransferase; rxn30_c): 2-Oxoglutarate + alpha-aminoadipate = L-Glutamate + 2-Oxoadipate
